MNXR205032: reaction in the MetaNetX namespace

Reaction: PMF (MNXM01) [side 1] + 4-amino-5-hydroxymethyl-2-methylpyrimidine (MNXM1104899) [side 1] = PMF (MNXM01) [side 2] + 4-amino-5-hydroxymethyl-2-methylpyrimidine (MNXM1104899) [side 2]
Mass and charge balanced. Transport between compartments.
Compounds:
- PMF (MNXM01; mnx:PMF), H, charge 1, SMILES [H+]
- 4-amino-5-hydroxymethyl-2-methylpyrimidine (MNXM1104899; chebi:16892), C6H9N3O, charge 0, SMILES CC1=NC(N)=C(CO)C=N1

The same reaction in each source database:
- VMH HMPyrHsym: h [extracellular] + 4-Amino-5-hydroxymethyl-2-methylpyrimidine [extracellular] => h [cytosol] + 4-Amino-5-hydroxymethyl-2-methylpyrimidine [cytosol]
- VMH HMPyrHsympp: h [periplasm] + 4-Amino-5-hydroxymethyl-2-methylpyrimidine [periplasm] => h [cytosol] + 4-Amino-5-hydroxymethyl-2-methylpyrimidine [cytosol]
